MNXR179197: Dipeptide transport via ABC system (gly-met) (periplasm)

Reaction: H(+) (MNXM1) [side 1] + ADP (MNXM40333) [side 1] + gly-L-met (MNXM525981) [side 1] + phosphate (MNXM9) [side 1] = ATP (MNXM3) [side 1] + gly-L-met (MNXM525981) [side 2] + H2O (WATER) [side 1]
Mass and charge balanced. Transport between compartments.
Compounds:
- H(+) (MNXM1; mnx:PROTON), H, charge 1, SMILES [H+]
- ADP (MNXM40333; chebi:456216), C10H12N5O10P2, charge -3, SMILES NC1=NC=NC2=C1N=CN2[C@@H]1O[C@H](COP(=O)([O-])OP(=O)([O-])[O-])[C@@H](O)[C@H]1O
- gly-L-met (MNXM525981; seedM:cpd29693)
- phosphate (MNXM9; chebi:43474), HO4P, charge -2, SMILES [H]OP(=O)([O-])[O-]
- ATP (MNXM3; chebi:30616), C10H12N5O13P3, charge -4, SMILES NC1=NC=NC2=C1N=CN2[C@@H]1O[C@H](COP(=O)([O-])OP(=O)([O-])OP(=O)([O-])[O-])[C@@H](O)[C@H]1O
- H2O (WATER; mnx:WATER), H2O, charge 0, SMILES [H]O[H]

The same reaction in each source database:
- ModelSEED rxn30274 (Dipeptide transport via ABC system (gly-met) (periplasm); DIPEPGMabctpp; Dipeptide transport via ABC system (gly-met)): H2O [inside] + ATP [inside] + gly-L-met [outside] = ADP [inside] + Phosphate [inside] + H+ [inside] + gly-L-met [inside]
